Tricarboxylic acid cycle in Pseudomonas paraeruginosa (strain DSM 24068 / PA7) (Pseudomonas aeruginosa (strain PA7))

Class: Carbohydrate metabolism

Sub-pathway: succinate from succinyl-CoA (ligase route)
Step 1 of 1: Succinate--CoA ligase [ADP-forming] subunit beta, gene sucC (PSPA7_3686), UniProt A6V7K5, EC 6.2.1.5
  succinyl-CoA + ADP + phosphate => succinate + ATP + CoA [RHEA:17661]
  succinyl-CoA + GDP + phosphate => GTP + succinate + CoA [RHEA:22120]
  Cofactors: Mg(2+)
  Function: Succinyl-CoA synthetase functions in the citric acid cycle (TCA), coupling the hydrolysis of succinyl-CoA to the synthesis of either ATP or GTP and thus represents the only step of substrate-level phosphorylation in the TCA. The beta subunit provides nucleotide specificity of the enzyme and binds the substrate succinate, while the binding sites for coenzyme A and phosphate are found in the alpha subunit.
  Evidence for the pathway: by sequence model
